Organism: Drosophila melanogaster
Source: iPTMnet
Note: the organism is that of the substrates

Substrates (phosphorylation sites) (1):
- numb (numb): S48 (RLIMS-P); S52 (RLIMS-P); PMID 22394487

Enzyme: aPKC
